glucosinolate biosynthesis from dihomomethionine

Organisms with evidence: Arabidopsis thaliana
Source: PlantCyc 17.0

Steps:
1. L-dihomomethionine + 2 dioxygen + 2 reduced [NADPH-hemoprotein reductase] => (E)-5-(methylsulfanyl)pentanal oxime + 3 H2O + CO2 + 2 oxidized [NADPH-hemoprotein reductase] (EC 1.14.14.42; RXNQT-4309)
   enzyme: CYP79F1 dihomomethionine monooxygenase [Arabidopsis thaliana], gene not recorded (protein CYP79F1 monooxygenase); located in endoplasmic reticulum; evidence: PMID 12609033, 11133994. Note: Both CYP79F1 and CYP79F2 are involved in methionine-derived aliphatic glucosinolates biosynthesis. CYP79F1 can metabolize homo, di, tri, tetra, penta, and hexahomomethionine to their corresponding aldoximes, and has higher substrate specificity for di or trihomomethionine. CYP79F2, on the other hand, can only metabolize penta and hexahomomethionine. CYP79F1 knockout plants lack short-chain aliphatic glucosinolates, whereas, CYP79F2 knockouts have reduced level of long-chain aliphatic glucosinolates but unchanged level of short chain glucosinolates. CYP79F1 is highly expressed in rosette, stem and silique. CYP79F2 is highly expressed in root.
2. (E)-5-(methylsulfanyl)pentanal oxime + dioxygen + a reduced [NADPH-hemoprotein reductase] => 1-(methylsulfanyl)-5-aci-nitropentane + an oxidized [NADPH-hemoprotein reductase] + H2O (RXN-11415)
   enzyme: CYP83A1 5-methylthiopentanaldoxime monooxygenase [Arabidopsis thaliana], gene not recorded (protein CYP83A1 monooxygenase); evidence: PMID 11158532, 12970475, 11553739, 12049923. Note: CYP83A1 metabolizes aldoximes derived from chain-elongated methionine. The Km for these aliphatic aldoximes is in the range of 20 to 150 uM. Both CYP83A1 and CYP83B1 metabolize phenylacetaldoxime. However phenylacetaldoxime is a better substrate for CYP83B1. The Km of CYP83A1 for phenylacetaldoxime is 3-fold higher than that of CYP83B1. The catalytic efficiency (Kcat/Km) of CYP83B1 is 6 times higher than that of CYP83A1. The reaction is thought to involve a carbon-sulfur lyase to form the thiohydroximate from the intermediate alkylthiohydroximate.
3. 1-(methylsulfanyl)-5-aci-nitropentane + glutathione => (Z)-1-(glutathion-S-yl)-N-hydroxy-ω-(methylsulfanyl)pentan-1-imine + H2O (RXN-11423; spontaneous)
4. (Z)-1-(glutathion-S-yl)-N-hydroxy-ω-(methylsulfanyl)pentan-1-imine + H2O => (Z)-1-(L-cysteinylglycin-S-yl)-N-hydroxy-ω-(methylsulfanyl)pentan-1-imine + L-glutamate (EC 3.4.19.16; RXN-11431)
   no enzyme is linked to this step in the database
5. (Z)-1-(L-cysteinylglycin-S-yl)-N-hydroxy-ω-(methylsulfanyl)pentan-1-imine + H2O => (Z)-1-(L-cystein-S-yl)-N-hydroxy-ω-(methylsulfanyl)pentan-1-imine + glycine (EC 3.4.13.23; RXN-19588)
   no enzyme is linked to this step in the database
6. (Z)-1-(L-cystein-S-yl)-N-hydroxy-ω-(methylsulfanyl)pentan-1-imine + H2O => (Z)-ω-(methylsulfanyl)pentyl-thiohydroximate + pyruvate + ammonium (EC 4.4.1.13; RXNQT-4319)
   enzyme: alkylthiohydroximate C-S lyase [Arabidopsis thaliana], encoded by AT2G20610; evidence: PMID 14871316. Note: Three lines of evidence were shown to indicate SUR1 is a C-S lyase in glucosinolate biosynthesis: 1) in vivo feeding experiment to the SUR1 mutant plant with p-hydroxyphenylacetaldoxime accumulated the expected C-S lyase substrate S-(p-hydroxyphenylacetohydroximoyl)-L-cysteine; 2) the SUR1 mutant accumulates much less of all glucosinolates measured, compared with the wild type plants, including methionine-, tryptophan- and phenylalanine-derived glucosinolates. It indicates that SUR1 is involved in the C-S lyase step for all glucosinolate biosynthesis; 3) the enzyme activity was further confirmed with the recombinant protein in E. coli, with a commonly used C-S lyase substrate djenkolic acid.
7. (Z)-1-(L-cysteinylglycin-S-yl)-N-hydroxy-ω-(methylsulfanyl)pentan-1-imine + H2O => (Z)-ω-(methylsulfanyl)pentyl-thiohydroximate + L-seryl-glycine (EC 4.4.1; RXN-11439)
   enzyme: alkylthiohydroximate C-S lyase [Arabidopsis thaliana], encoded by AT2G20610; evidence: PMID 14871316. Note: Three lines of evidence were shown to indicate SUR1 is a C-S lyase in glucosinolate biosynthesis: 1) in vivo feeding experiment to the SUR1 mutant plant with p-hydroxyphenylacetaldoxime accumulated the expected C-S lyase substrate S-(p-hydroxyphenylacetohydroximoyl)-L-cysteine; 2) the SUR1 mutant accumulates much less of all glucosinolates measured, compared with the wild type plants, including methionine-, tryptophan- and phenylalanine-derived glucosinolates. It indicates that SUR1 is involved in the C-S lyase step for all glucosinolate biosynthesis; 3) the enzyme activity was further confirmed with the recombinant protein in E. coli, with a commonly used C-S lyase substrate djenkolic acid.
   follows step 4
8. UDP-α-D-glucose + (Z)-ω-(methylsulfanyl)pentyl-thiohydroximate => H+ + 4-(methylsulfanyl)butyl-desulfoglucosinolate + UDP (EC 2.4.1.195; RXNQT-4324)
   enzyme: UDP-glucose:thiohydroximate S-glucosyltransferase [Arabidopsis thaliana], encoded by AT1G24100; evidence: PMID 15584955. Note: The recombinant enzyme was in vitro assayed with the commercially available substrate phenylacetothiohydroximate. And the product was confirmed as the expected desulfobenzylglucosinolate. UGT74B1 does not act with IAA, or salicylic acid. The UGT74B1 mutant accumulates less than half of all glucosinolates measured, compared with the wild type plants, including methionine-, tryptophan- and phenylalanine-derived glucosinolates. It indicates that UGT74B1 is involved in the glucosylation step for all glucosinolate biosynthesis.
   follows step 6
9. 4-(methylsulfanyl)butyl-desulfoglucosinolate + 3'-phosphoadenylyl-sulfate => adenosine 3',5'-bisphosphate + H+ + glucoerucin (EC 2.8.2.38; RXNQT-4329)
   enzyme: 4-methylthiobutyldesulfoglucosinolate sulfotransferase [Arabidopsis thaliana], encoded by AtSOT18 (AT1G74090); located in cytoplasm; evidence: PMID 15358770, 16367753, 19077143. Note: Three sulfotransferases have been identified to specifically catalyze the sulfo transferring reaction involved in glucosinolate biosynthesis. Substrate specificity varies among the three genes in the same ecotype (C24) and between ecotypes (C24 versus Col). AtSOT16 (C24) has broad substrate specificities. Tryptophan and phenylalanine-derived desulfoglucosinolates (desulfoGS) are the best substrates. Also accepts methionine-derived desulfoGS of chain length C3, C4, C5, C6, C7 and C8, although at much lower activities. AtSOT17 (C24) has narrow substrate specificities. Does not act upon tryptophan-derived desulfoGS. Phenylalanine-derived benzyldesulfoglucosinolate is the best substrate. Also accepts methionine derived desulfoGS but has a strong preference for longer side chains, C6, C7 and C8. AtSOT18 (C24) also has narrow substrate specificities. Does not act upon tryptophan-derived desulfoGS. Accepts phenylalanine-derived desulfoGS. Also accepts methionine derived desulfoGS but has a strong preference of longer side chains, C6, C7 and C8. AtSOT18 (Col) has broad substrate specificities with trytophan, phenylalanine and methionine-derived desulfoGS. Here the enzyme data of AtSOT18 came from the Col ecotype.
   enzyme: 4-methylthiobutyldesulfoglucosinolate sulfotransferase [Arabidopsis thaliana], encoded by AtSOT16 (AT1G74100); located in cytoplasm; evidence: PMID 15358770, 16367753, 19077143. Note: Three sulfotransferases have been identified to specifically catalyze the sulfo transferring reaction involved in glucosinolate biosynthesis. Substrate specificity varies among the three genes in the same ecotype (C24) and between ecotypes (C24 versus Col). AtSOT16 (C24) has broad substrate specificities. Tryptophan and phenylalanine-derived desulfoglucosinolates (desulfoGS) are the best substrates. Also accepts methionine-derived desulfoGS of chain length C3, C4, C5, C6, C7 and C8, although at much lower activities. AtSOT17 (C24) has narrow substrate specificities. Does not act upon tryptophan-derived desulfoGS. Phenylalanine-derived benzyldesulfoglucosinolate is the best substrate. Also accepts methionine derived desulfoGS but has a strong preference for longer side chains, C6, C7 and C8. AtSOT18 (C24) also has narrow substrate specificities. Does not act upon tryptophan-derived desulfoGS. Accepts phenylalanine-derived desulfoGS. Also accepts methionine derived desulfoGS but has a strong preference of longer side chains, C6, C7 and C8. AtSOT18 (Col) has broad substrate specificities with trytophan, phenylalanine and methionine-derived desulfoGS. Here, the enzyme data of AtSOT16 came from the C24 ecotype.
   enzyme: 4-methylthiobutyldesulfoglucosinolate sulfotransferase [Arabidopsis thaliana], encoded by AtSOT17 (AT1G18590); located in cytoplasm; evidence: PMID 15358770, 16367753, 19077143. Note: Three sulfotransferases have been identified to specifically catalyze the sulfo transferring reaction involved in glucosinolate biosynthesis. Substrate specificity varies among the three genes in the same ecotype (C24) and between ecotypes (C24 versus Col). AtSOT16 (C24) has broad substrate specificities. Tryptophan and phenylalanine-derived desulfoglucosinolates (desulfoGS) are the best substrates. Also accepts methionine-derived desulfoGS of chain length C3, C4, C5, C6, C7 and C8, although at much lower activities. AtSOT17 (C24) has narrow substrate specificities. Does not act upon tryptophan-derived desulfoGS. Phenylalanine-derived benzyldesulfoglucosinolate is the best substrate. Also accepts methionine derived desulfoGS but has a strong preference for longer side chains, C6, C7 and C8. AtSOT18 (C24) also has narrow substrate specificities. Does not act upon tryptophan-derived desulfoGS. Accepts phenylalanine-derived desulfoGS. Also accepts methionine derived desulfoGS but has a strong preference of longer side chains, C6, C7 and C8. AtSOT18 (Col) has broad substrate specificities with trytophan, phenylalanine and methionine-derived desulfoGS. Here the enzyme data of ATSOT17 came from the C24 ecotype.
10. glucoerucin + dioxygen + NADPH + H+ => glucoraphanin + H2O + NADP+ (EC 1.14.13.237; RXNQT-4334)
   enzyme: 4-methylthiobutylglucosinolate S-oxygenase [Arabidopsis thaliana], encoded by GS-OX4 (AT1G62570); evidence: PMID 18799661
   enzyme: 4-methylthiobutylglucosinolate S-oxygenase [Arabidopsis thaliana], encoded by GS-OX3 (AT1G62560), GS-OX1 (AT1G65860), GS-OX2 (AT1G62540)
11. glucoraphanin + dioxygen => H+ + gluconapin + methanesulfonate (EC 1.14.11; RXNQT-4341)
   enzyme: 4-methylsulfinylbutylglucosinolate dioxygenase [Arabidopsis thaliana], encoded by AT4G03060; evidence: PMID 11251105. Note: AOP2 and AOP3 both belong to the 2-oxoglutarate-dependent dioxygenase gene family. The two genes were evolved from a gene duplication event and further diverged to catalyze two different reactions in glucosinolate modification. The AOP2 gene varies among Arabidopsis ecotypes. Expressing the ecotype Cape Verde Islands (Cvi) allele in E.coli was able to convert 3-methylsulfinylpropyl glucosinolate to the corresponding allyl glucosinolate. The Landsberg erecta (Ler) and Columbia (Col) alleles do not have the catalytic activity.
12. gluconapin + dioxygen + a reduced two electron carrier => ξ-progoitrin + H2O + an oxidized electron carrier (RXNQT-4343)
   enzyme: 3-butenylglucosinolate 2-hydroxylase [Arabidopsis thaliana], encoded by AT2G25450
13. ξ-progoitrin + sinapoyl-CoA => 2-sinapoyloxy-3-butenylglucosinolate + coenzyme A (RXN-11450)
   no enzyme is linked to this step in the database
14. ξ-progoitrin + benzoyl-CoA => 2-benzoyloxy-3-butenylglucosinolate + coenzyme A (RXN-11448)
   no enzyme is linked to this step in the database
   follows step 12
15. glucoraphanin => 4-hydroxybutylglucosinolate (RXNQT-4340)
   no enzyme is linked to this step in the database
   follows step 10
16. 4-hydroxybutylglucosinolate + sinapoyl-CoA => 4-sinapoyloxybutylglucosinolate + coenzyme A (RXN-11449)
   no enzyme is linked to this step in the database
17. 4-hydroxybutylglucosinolate + benzoyl-CoA => 4-benzoyloxybutylglucosinolate + coenzyme A (RXN-11447)
   no enzyme is linked to this step in the database
   follows step 15

Genes (11): AT2G20610, AT1G24100, AtSOT18, AtSOT16, AtSOT17, GS-OX4, GS-OX3, GS-OX1, GS-OX2, AT4G03060, AT2G25450

Identifier: PWYQT-4471
Pathway class: Glucosinolate Biosynthesis
Linked pathways: 6-(methylsulfanyl)-2-oxohexanoate -> aliphatic glucosinolate biosynthesis, side chain elongation cycle
Expected taxonomic range: Brassicales
References: PMID 19483696, 20303821, 18799661

Summary:
Glucosinolates are nitrogen and sulfur containing secondary metabolites found mainly in the order Capparales, which includes crop plants such as oilseed rape, and the model plant Arabidopsis of the Brassicaceae family. Glucosinolates play an important role in plant defense. They also give the typical sharp taste and odor to many members of the Brassicaceae family such as mustard. Glucosinolates are derived from amino acids including methionine, phenylalanine and tyrosine, or tryptophan and are grouped into aliphatic, aromatic, and indolic glucosinolates, respectively. Most of our knowledge on glucosinolate metabolism came from studies in Arabidopsis. Arabidopsis accumulates over 30 different glucosinolates, of which the majority are aliphatic glucosinolates derived from chain elongated methionine (range from homomethionine to hexahomomethionine) (compare aliphatic glucosinolate biosynthesis, side chain elongation cycle). The profile of these glucosinolates varies a lot among Arabidopsis ecotypes, a result of allelic variation of the genes involved in glucosinolate biosynthesis. The conversion of aldoxime to thiohydroximate in glucosinolate biosynthesis involves the incorporation of reduced sulfur. Cysteine was previously suggested to be the sulfur-donor. Recent evidence indicates, however, glutathione is more likely to be the sulfur-donating molecule [PMID 19483696].
